Curated chemical-gene interactions, Comparative Toxicogenomics Database
Organism: organism not stated

The compound results in increased expression of mRNA:
- ABCB1, ABCC2, CYP3A4, UGT1A3 (PMID 25542188)

The compound results in increased expression of:
- CYP2C9 (PMID 19445531)
- CYP3A4 (PMID 10653222)

The compound results in increased activity of protein:
- NR1I2 (PMID 11836020)
- NR1I3 (PMID 16857725)

The compound results in increased expression of protein:
- ABCB1 (PMID 25542188)

The compound results in increased activity of:
- CYP3A4 (PMID 10669182)

The compound results in decreased activity of protein:
- SLCO1C1 (PMID 38761188)

Interactions in context:
- the compound inhibits the reaction [Tetrachlorodibenzodioxin promotes the reaction [AHR protein binds to CYP1A1 promoter]] (PMID 28428138)
- [the compound co-treated with NR1I2 protein] results in increased expression of CYP3A4 mRNA (PMID 18332045)
- the compound binds to and results in increased activity of NR1I2 protein (PMID 18094037)
- the compound binds to and results in increased expression of NR1I2 protein (PMID 20361990)
- the compound inhibits the reaction [SLCO1C1 protein results in increased uptake of Thyroxine] (PMID 38761188)

Effects on cell and tissue processes:
- the compound results in decreased cell chemotaxis (PMID 8875279)
- the compound results in increased vitamin E metabolic process (PMID 17936189)

Compound: Rifampin (MeSH D012293)
